Pathway: glutathione biosynthesis
Organism: Synechococcus elongatus (strain ATCC 33912 / PCC 7942 / FACHB-805) (Anacystis nidulans R2)

Class: Sulfur metabolism

Sub-pathway: glutathione from L-cysteine and L-glutamate
Step 2 of 2: Glutathione synthetase, gene gshB (Synpcc7942_2324), UniProt O32463, EC 6.3.2.3
  gamma-L-glutamyl-L-cysteine + glycine + ATP = glutathione + ADP + phosphate + H(+) [RHEA:13557]
  Cofactors: Mg(2+), Mn(2+)
  Evidence for the pathway: by sequence model
